# GSK-3 group

Organism: Xenopus laevis
Source: Phospho.ELM

Substrates and sites (1):
- aurka.L (aurora kinase A L homeolog): S290 ADFGWSVHAPSSRRTTLCGTL; S291 DFGWSVHAPSSRRTTLCGTLD; S349 DTHQETYRRISKVEFQYPPYV; PMID 14724178
